Organism: Homo sapiens
Source: CORUM
Cell line: HEK293 cells
Purification: luminiscence technology
Reference: PMID 15778503

Subunits (2):
- SOST (sclerostin): Sclerostin
- LRP6 (LDL receptor related protein 6): Low-density lipoprotein receptor-related protein 6

Complex: LRP6-SOST complex
SOST binds to both LRP5 and LRP6 and inhibits the canonical Wnt pathway. Formation of the LRP6-SOST complex has also been shown in PMID: 15908424.
Functions: negative regulation of canonical Wnt signaling pathway
